Regulon: CggR regulon
Organism: Staphylococcus saprophyticus subsp. saprophyticus ATCC 15305
Source: RegPrecise 3
Regulator type: Transcription factor
Regulation mode: repressor
Size: 6 genes in 1 operons
Method: comparative genomics reconstruction; positions are relative to the first gene's start codon
Biological process: Glycolysis
Effector: Fructose-1,6-diphosphate
Regulator family: SorC
Regulator locus tag: SSP1917
Regulog: CggR - Staphylococcaceae

Regulated operons:
Operon cggR-gap-pgk-tpiA-pgm-eno
  Site: TTTTGTCCTGCTAGGGACGTAA at -78 (score 5.9)
  cggR (SSP1917): Transcriptional regulator of central glycolytic gene, SorC family
  gap (SSP1916): NAD-dependent glyceraldehyde-3-phosphate dehydrogenase (EC 1.2.1.12)
  pgk (SSP1915): Phosphoglycerate kinase (EC 2.7.2.3)
  tpiA (SSP1914): Triosephosphate isomerase (EC 5.3.1.1)
  pgm (SSP1913): 2,3-bisphosphoglycerate-independent phosphoglycerate mutase (EC 5.4.2.1)
  eno (SSP1912): Enolase (EC 4.2.1.11)
